Wastewater
Mus musculus, Comparative Toxicogenomics Database, MeSH D062065

Wastewater results in decreased expression of mRNA:
- Ccl2, Ccl5, Ifng, Il1b, Tnf, Tnfrsf1a (PMID 21607992)

Wastewater affects the expression of mRNA:
- Ccl3, Ccl4, Csf1, Csf1r (PMID 21607992)
- Cyp2a5, Mt1 (PMID 26229098)

Wastewater results in increased activity of protein:
- Esr1 (PMID 26944108)

Wastewater results in increased expression of mRNA:
- Pparg (PMID 26944108)

Effects on cell and tissue processes:
- Wastewater results in increased positive regulation of fat cell differentiation, in 3T3-L1 Cells (PMID 26944108)
- Wastewater results in increased positive regulation of lipid storage, in Adipose Tissue, White (PMID 26944108)
- Wastewater results in increased positive regulation of phagocytosis, in Peritoneal Cavity, Macrophages, Cells, Cultured (PMID 21607992)
